Organism: Homo sapiens

Receptors in cell-cell communication lists:
- SSTR1 (Somatostatin receptor type 1): listed by Baccin 2019 (via LIANA), CellChatDB (via LIANA), CellChatDB v2, CellPhoneDB (via LIANA), CellPhoneDB v5, CellTalkDB, Cellinker (via LIANA), ConnectomeDB2025, EMBRACE (via LIANA), Guide to Pharmacology (via LIANA), HPMR (via LIANA), LIANA consensus, LRdb, NeuronChatDB, NicheNet v1, NicheNet v2, OmniPath ligrecextra, Pavlicev 2017, Qiao 2014, Ramilowski 2015, connectomeDB2020, iTALK; SOMATOSTATIN signalling; secreted signaling; KEGG: hsa04080; Signaling by Somatostatin; ligand-receptor; Neuropeptide; secreted ligand; literature supported; stimulation; PMID 9650799, 11011067, 10598788, 15333679, 9205124, 9125122
- SSTR3 (Somatostatin receptor type 3): listed by Baccin 2019 (via LIANA), CellChatDB (via LIANA), CellChatDB v2, CellPhoneDB v5, CellTalkDB, Cellinker (via LIANA), ConnectomeDB2025, EMBRACE (via LIANA), Guide to Pharmacology (via LIANA), HPMR (via LIANA), LIANA consensus, LRdb, NeuronChatDB, NicheNet v1, NicheNet v2, OmniPath ligrecextra, Pavlicev 2017, Qiao 2014, Ramilowski 2015, connectomeDB2020, iTALK; SOMATOSTATIN signalling; secreted signaling; KEGG: hsa04080; Signaling by Somatostatin; ligand-receptor; Neuropeptide; secreted ligand; literature supported; stimulation; PMID 10598788, 9125122, 9650799, 15333679, 9205124
- SSTR4 (Somatostatin receptor type 4): listed by Baccin 2019 (via LIANA), CellChatDB (via LIANA), CellChatDB v2, CellPhoneDB (via LIANA), CellPhoneDB v5, CellTalkDB, Cellinker (via LIANA), ConnectomeDB2025, EMBRACE (via LIANA), Guide to Pharmacology (via LIANA), LIANA consensus, LRdb, NeuronChatDB, NicheNet v1, NicheNet v2, OmniPath ligrecextra, Pavlicev 2017, Qiao 2014, Ramilowski 2015, connectomeDB2020, iTALK; SOMATOSTATIN signalling; secreted signaling; KEGG: hsa04080; Signaling by Somatostatin; ligand-receptor; Neuropeptide; secreted ligand; literature supported; stimulation; PMID 10598788, 11011067, 9650799, 9125122, 9205124
- SSTR2 (Somatostatin receptor type 2): listed by Baccin 2019 (via LIANA), CellChatDB (via LIANA), CellChatDB v2, CellPhoneDB v5, CellTalkDB, Cellinker (via LIANA), ConnectomeDB2025, EMBRACE (via LIANA), Guide to Pharmacology (via LIANA), LIANA consensus, LRdb, NeuronChatDB, NicheNet v1, NicheNet v2, OmniPath ligrecextra, Pavlicev 2017, Qiao 2014, Ramilowski 2015, connectomeDB2020, iTALK; SOMATOSTATIN signalling; secreted signaling; KEGG: hsa04080; Signaling by Somatostatin; ligand-receptor; Neuropeptide; secreted ligand; literature supported; stimulation; PMID 10598788, 9125122, 9650799, 15333679
- SSTR5 (Somatostatin receptor type 5): listed by Baccin 2019 (via LIANA), CellChatDB (via LIANA), CellChatDB v2, CellPhoneDB v5, CellTalkDB, Cellinker (via LIANA), ConnectomeDB2025, Guide to Pharmacology (via LIANA), LIANA consensus, LRdb, NicheNet v1, NicheNet v2, OmniPath ligrecextra, Pavlicev 2017, Qiao 2014, Ramilowski 2015, connectomeDB2020, iTALK; SOMATOSTATIN signalling; secreted signaling; KEGG: hsa04080; Signaling by Somatostatin; ligand-receptor; secreted ligand; literature supported; stimulation; PMID 9125122, 11011067, 9650799, 10598788, 15333679, 9205124
- GHSR (Growth hormone secretagogue receptor type 1): listed by Baccin 2019 (via LIANA), CellPhoneDB (via LIANA), CellTalkDB, Cellinker (via LIANA), ConnectomeDB2025, EMBRACE (via LIANA), LIANA consensus, LRdb, NicheNet v1, NicheNet v2, OmniPath ligrecextra, Qiao 2014, Ramilowski 2015, connectomeDB2020, iTALK; secreted ligand; literature supported; stimulation; PMID 11227737, 12161511
- MRGPRX2 (Mas-related G protein-coupled receptor member X2): listed by Baccin 2019 (via LIANA), CellPhoneDB (via LIANA), CellTalkDB, Cellinker (via LIANA), ConnectomeDB2025, HPMR (via LIANA), LIANA consensus, LRdb, NicheNet v1, NicheNet v2, OmniPath ligrecextra, Qiao 2014, Ramilowski 2015, connectomeDB2020, iTALK; secreted ligand; literature supported; stimulation; PMID 12915402, 16111673, 34789875, 34789874
- ADRA2A (Alpha-2A adrenergic receptor): listed by CellTalkDB, LIANA consensus, LRdb, NicheNet v1, OmniPath ligrecextra; predicted; PMID 32196115
- GRM7 (Metabotropic glutamate receptor 7): listed by CellTalkDB, LIANA consensus, LRdb, NicheNet v1, OmniPath ligrecextra; predicted; PMID 32196115
- MTNR1A (Melatonin receptor type 1A): listed by CellTalkDB, LIANA consensus, LRdb, NicheNet v1, OmniPath ligrecextra; predicted; PMID 32196115
- ACKR3 (Atypical chemokine receptor 3): listed by NicheNet v1; predicted
- ADORA1 (Adenosine receptor A1): listed by NicheNet v1; predicted
- ADORA3 (Adenosine receptor A3): listed by NicheNet v1; predicted
- ADRA2B (Alpha-2B adrenergic receptor): listed by NicheNet v1; predicted
- ADRA2C (Alpha-2C adrenergic receptor): listed by NicheNet v1; predicted
- AGTR2 (Type-2 angiotensin II receptor): listed by NicheNet v1; predicted
- APLNR (Apelin receptor): listed by NicheNet v1; predicted
- BDKRB1 (B1 bradykinin receptor): listed by NicheNet v1; predicted
- BDKRB2 (B2 bradykinin receptor): listed by NicheNet v1; predicted
- C3AR1 (C3a anaphylatoxin chemotactic receptor): listed by NicheNet v1; predicted
- C5AR1 (C5a anaphylatoxin chemotactic receptor 1): listed by NicheNet v1; predicted
- CASR (Extracellular calcium-sensing receptor): listed by NicheNet v1; predicted
- CCR1 (C-C chemokine receptor type 1): listed by NicheNet v1; predicted
- CCR10 (C-C chemokine receptor type 10): listed by NicheNet v1; predicted
- CCR2 (C-C chemokine receptor type 2): listed by NicheNet v1; predicted
- CCR3 (C-C chemokine receptor type 3): listed by NicheNet v1; predicted
- CCR4 (C-C chemokine receptor type 4): listed by NicheNet v1; predicted
- CCR5 (C-C chemokine receptor type 5): listed by NicheNet v1; predicted
- CCR6 (C-C chemokine receptor type 6): listed by NicheNet v1; predicted
- CCR7 (C-C chemokine receptor type 7): listed by NicheNet v1; predicted
- CCR8 (C-C chemokine receptor type 8): listed by NicheNet v1; predicted
- CCR9 (C-C chemokine receptor type 9): listed by NicheNet v1; predicted
- CHRM2 (Muscarinic acetylcholine receptor M2): listed by NicheNet v1; predicted
- CHRM4 (Muscarinic acetylcholine receptor M4): listed by NicheNet v1; predicted
- CNR1 (Cannabinoid receptor 1): listed by NicheNet v1; predicted
- CNR2 (Cannabinoid receptor 2): listed by NicheNet v1; predicted
- CXCR1 (C-X-C chemokine receptor type 1): listed by NicheNet v1; predicted
- CXCR2 (C-X-C chemokine receptor type 2): listed by NicheNet v1; predicted
- CXCR3 (C-X-C chemokine receptor type 3): listed by NicheNet v1; predicted
- CXCR4 (C-X-C chemokine receptor type 4): listed by NicheNet v1; predicted
- CXCR5 (C-X-C chemokine receptor type 5): listed by NicheNet v1; predicted
- CXCR6 (C-X-C chemokine receptor type 6): listed by NicheNet v1; predicted
- DRD2 (Dopamine receptor D2): listed by NicheNet v1; predicted
- DRD3 (Dopamine receptor D3): listed by NicheNet v1; predicted
- DRD4 (Dopamine receptor D4): listed by NicheNet v1; predicted
- FPR1 (N-formyl peptide receptor 1): listed by NicheNet v1; predicted
- FPR2 (N-formyl peptide receptor 2): listed by NicheNet v1; predicted
- GABBR1 (Gamma-aminobutyric acid type B receptor subunit 1): listed by NicheNet v1; predicted
- GABBR2 (Gamma-aminobutyric acid type B receptor subunit 2): listed by NicheNet v1; predicted
- GALR1 (Galanin receptor type 1): listed by NicheNet v1; predicted
- GALR2 (Galanin receptor type 2): listed by NicheNet v1; predicted
- GALR3 (Galanin receptor type 3): listed by NicheNet v1; predicted
- GPER1 (G protein-coupled estrogen receptor 1): listed by NicheNet v1; predicted
- GPR17 (Uracil nucleotide/cysteinyl leukotriene receptor): listed by NicheNet v1; predicted
- GPR18 (N-arachidonyl glycine receptor): listed by NicheNet v1; predicted
- GPR55 (G protein-coupled receptor 55): listed by NicheNet v1; predicted
- GRM2 (Metabotropic glutamate receptor 2): listed by NicheNet v1; predicted
- GRM3 (Metabotropic glutamate receptor 3): listed by NicheNet v1; predicted
- GRM4 (Metabotropic glutamate receptor 4): listed by NicheNet v1; predicted
- GRM6 (Metabotropic glutamate receptor 6): listed by NicheNet v1; predicted
- GRM8 (Metabotropic glutamate receptor 8): listed by NicheNet v1; predicted
- HCAR1 (Hydroxycarboxylic acid receptor 1): listed by NicheNet v1; predicted
- HCAR2 (Hydroxycarboxylic acid receptor 2): listed by NicheNet v1; predicted
- HCAR3 (Hydroxycarboxylic acid receptor 3): listed by NicheNet v1; predicted
- HRH3 (Histamine H3 receptor): listed by NicheNet v1; predicted
- HRH4 (Histamine H4 receptor): listed by NicheNet v1; predicted
- HTR1A (5-hydroxytryptamine receptor 1A): listed by NicheNet v1; predicted
- HTR1B (5-hydroxytryptamine receptor 1B): listed by NicheNet v1; predicted
- HTR1D (5-hydroxytryptamine receptor 1D): listed by NicheNet v1; predicted
- HTR1F (5-hydroxytryptamine receptor 1F): listed by NicheNet v1; predicted
- HTR5A (5-hydroxytryptamine receptor 5A): listed by NicheNet v1; predicted
- LPAR1 (Lysophosphatidic acid receptor 1): listed by NicheNet v1; predicted
- LPAR2 (Lysophosphatidic acid receptor 2): listed by NicheNet v1; predicted
- LPAR3 (Lysophosphatidic acid receptor 3): listed by NicheNet v1; predicted
- LPAR5 (Lysophosphatidic acid receptor 5): listed by NicheNet v1; predicted
- MCHR1 (Melanin-concentrating hormone receptor 1): listed by NicheNet v1; predicted
- MRGPRX3 (Mas-related G protein-coupled receptor member X3): listed by NicheNet v2
- MRGPRX4 (Mas-related G protein-coupled receptor member X4): listed by NicheNet v2
- MTNR1B (Melatonin receptor type 1B): listed by NicheNet v1; predicted
- NMUR1 (Neuromedin-U receptor 1): listed by NicheNet v1; predicted
- NMUR2 (Neuromedin-U receptor 2): listed by NicheNet v1; predicted
- NPBWR1 (Neuropeptides B/W receptor type 1): listed by NicheNet v1; predicted
- NPY1R (Neuropeptide Y receptor type 1): listed by NicheNet v1; predicted
- NPY2R (Neuropeptide Y receptor type 2): listed by NicheNet v1; predicted
- NPY4R (Neuropeptide Y receptor type 4): listed by NicheNet v1; predicted
- NPY5R (Neuropeptide Y receptor type 5): listed by NicheNet v1; predicted
- OPRD1 (Delta-type opioid receptor): listed by NicheNet v1; predicted
- OPRK1 (Kappa-type opioid receptor): listed by NicheNet v1; predicted
- OPRL1 (Nociceptin receptor): listed by NicheNet v1; predicted
- OPRM1 (Mu-type opioid receptor): listed by NicheNet v1; predicted
- OXGR1 (2-oxoglutarate receptor 1): listed by NicheNet v1; predicted
- P2RY12 (P2Y purinoceptor 12): listed by NicheNet v1; predicted
- P2RY13 (P2Y purinoceptor 13): listed by NicheNet v1; predicted
- P2RY14 (P2Y purinoceptor 14): listed by NicheNet v1; predicted
- P2RY4 (P2Y purinoceptor 4): listed by NicheNet v1; predicted
- PTGDR2 (Prostaglandin D2 receptor 2): listed by NicheNet v1; predicted
- PTGER3 (Prostaglandin E2 receptor EP3 subtype): listed by NicheNet v1; predicted
- RXFP3 (Relaxin-3 receptor 1): listed by NicheNet v1; predicted
- RXFP4 (Relaxin-3 receptor 2): listed by NicheNet v1; predicted
- S1PR1 (Sphingosine 1-phosphate receptor 1): listed by NicheNet v1; predicted
- S1PR2 (Sphingosine 1-phosphate receptor 2): listed by NicheNet v1; predicted
- S1PR3 (Sphingosine 1-phosphate receptor 3): listed by NicheNet v1; predicted
- S1PR4 (Sphingosine 1-phosphate receptor 4): listed by NicheNet v1; predicted
- S1PR5 (Sphingosine 1-phosphate receptor 5): listed by NicheNet v1; predicted
- SUCNR1 (Succinate receptor 1): listed by NicheNet v1; predicted
- TAS2R1 (Taste receptor type 2 member 1): listed by NicheNet v1; predicted
- TAS2R10 (Taste receptor type 2 member 10): listed by NicheNet v1; predicted
- TAS2R13 (Taste receptor type 2 member 13): listed by NicheNet v1; predicted
- TAS2R14 (Taste receptor type 2 member 14): listed by NicheNet v1; predicted
- TAS2R16 (Taste receptor type 2 member 16): listed by NicheNet v1; predicted
- TAS2R3 (Taste receptor type 2 member 3): listed by NicheNet v1; predicted
- TAS2R31 (Taste receptor type 2 member 31): listed by NicheNet v1; predicted
- TAS2R38 (Taste receptor type 2 member 38): listed by NicheNet v1; predicted
- TAS2R39 (Taste receptor type 2 member 39): listed by NicheNet v1; predicted
- TAS2R4 (Taste receptor type 2 member 4): listed by NicheNet v1; predicted
- TAS2R40 (Taste receptor type 2 member 40): listed by NicheNet v1; predicted
- TAS2R41 (Taste receptor type 2 member 41): listed by NicheNet v1; predicted
- TAS2R46 (Taste receptor type 2 member 46): listed by NicheNet v1; predicted
- TAS2R60 (Taste receptor type 2 member 60): listed by NicheNet v1; predicted
- TAS2R7 (Taste receptor type 2 member 7): listed by NicheNet v1; predicted

Ligand: CORT
Protein name: Cortistatin